Both signal 1 and signal 2 are required for NLRP3 inflammasome activation
Molecular mechanisms regulating NLRP3 inflammasome activation. Eun-Kyeong Jo, et al. Cell Mol Immunol. 2016 Mar;13(2):148-159. PMC4786634, F1

Both signal 1 and signal 2 are required for NLRP3 inflammasome activation. Activation of the NLRP3 inflammasome requires at least two signals: signal 1, also known as the priming signal, is mediated by microbial ligands recognized by TLRs or cytokines such as TNF-α. Signal 1 activates the NF-κB pathway, leading to upregulation of pro-IL-1β and NLRP3 protein levels. The signal 2 is mediated by numerous PAMP or DAMP stimulation, and promotes the assembly of ASC and pro-caspase-1, leading to activation of the NLRP3 inflammasome complex. Under noninfectious conditions, extracellular ATP and K+ efflux leads to the activation of NLRP3 inflammasome via the P2X7 receptor and pannexin-1. Various endogenous and exogenous particulates, including MSU crystals, CPPD crystals, cholesterol crystals, amyloid β, silica crystals, asbestos, and alum, promote lysosomal damage and release cathepsin B into the cytosol, leading to the NLRP3 inflammasome activation. Particulate matters (uric acid, silica, and alum) are also able to trigger inflammasome assembly through multiple purinergic receptor signaling. Additionally, calcium influx through TRPM2 activates NLRP3 inflammasome through mitochondrial ROS. Dissociated TXNIP, which is triggered by intracellular ROS, also activates the NLRP3 inflammasome. ADP, adenosine diphosphate; ATP, adenosine triphosphate; K+, potassium; ASC, apoptosis-associated speck-like protein containing a C-terminal caspase recruitment domain; CPPD, calcium pyrophosphate dehydrate; DAMPs, damage-associated molecular patterns; NLRP3, NACHT, LRR, and PYD domains-containing protein 3; NF-κB, nuclear factor kappa-light-chain-enhancer of activated B cells; P2X7, P2X purinoceptor 7; P2R, purinergic receptor; PAMPs, pathogen-associated molecular patterns; ROS, reactive oxygen species; TLRs, toll-like receptors; TNF-α, tumor necrosis factor-α TXNIP, thioredoxin (TRX)-interacting protein.

Text mining of the figure suggests these Homo sapiens genes: MYD88, NLRP3, MFN2, MAVS, TXNIP, IL1B
